Organism: Desulfovibrio salexigens DSM 2638
Source: RegPrecise 3
Regulator type: Transcription factor
Regulation mode: activator
Size: 7 genes in 2 operons
Method: comparative genomics reconstruction; positions are relative to the first gene's start codon

Regulated operons:
Operon Desal_2513-Desal_2514-Desal_2515-Desal_2516
  Site: GGGCATATTTTTAGCCC at -136 (score 5.6)
  Desal_2513: hypothetical protein
  Desal_2514: MinD superfamily P-loop ATPase containing an inserted ferredoxin domain
  Desal_2515: MinD superfamily P-loop ATPase containing an inserted ferredoxin domain
  Desal_2516: Protein of unknown function CGGC region
Operon Desal_0622-Desal_0621-mrp
  Site: GGACGCATAATTAGCCC at -141 (score 5.4)
  Desal_0622: hypothetical protein
  Desal_0621: Dinitrogenase iron-molybdenum cofactor biosynthesis protein
  mrp (Desal_0620): Mrp protein (mrp)

Regulon: DVU2106 regulon
Biological process: Nitrogen fixation
Regulator family: Fis
Regulator locus tag: Desal_0623
Regulog: DVU2106 - Desulfovibrionales
